Enzyme: scytalidoglutamic peptidase
EC 3.4.26.2
Class: Hydrolases > Acting on peptide bonds (peptidases) > Glutamic endopeptidases
Also called: scytalidopepsin-B; SCP-B; SGP; scytalidocarboxylpeptidase-B

Reaction:
Hydrolysis of proteins, with a strong preference for Phe or Tyr at position P1 and one of the smaller amino-acids at P1' in the sequence - P3 - P2 - P1 !P1'- P2'- P3'-. Cleaves the Tyr26-Thr27 bond in the B chain of oxidized insulin, which is not cleaved by pepsin.

Comment:
The enzyme, isolated from the fungus Scytalidium lignicola and found in several other fungi, has a low pH optimum, being most active at pH 2 with casein as substrate. It differs from the pepsins (EC 3.4.23.1 and EC 3.4.23.2) in being insensitive to inhibition by pepstatin. It also differs from mammalian pepsins in showing a preference for a positively charged residue (Lys or Arg) at the P3 position. In addition to the catalytic Glu residue, a Gln residue appears to play an important role in the hydrolytic mechanism. A member of peptidase family G01, the "eqolisin" family of glutamic peptidases (G01.0001).

Orthologs:
scytalidopepsin B (SGP, K20743)

History:
EC 3.4.26.2 created 2023

References:
Kataoka Y et al. Catalytic residues and substrate specificity of scytalidoglutamic peptidase, the first member of the eqolisin in family (G1) of peptidases. FEBS Lett 579:2991-4 (2005) PMID:15907842
Fujinaga M et al. The molecular structure and catalytic mechanism of a novel carboxyl peptidase from Scytalidium lignicolum. Proc Natl Acad Sci U S A 101:3364-9 (2004) PMID:14993599
Pillai B et al. Crystal structure of scytalidoglutamic peptidase with its first potent inhibitor provides insights into substrate specificity and catalysis. J Mol Biol 365:343-61 (2007) PMID:17069854
Kondo MY et al. Studies on the catalytic mechanism of a glutamic peptidase. J Biol Chem 285:21437-45 (2010) PMID:20442413
